trihomomethionine,[NADPH---hemoprotein reductase]:oxygen oxidoreductase
KEGG reaction R08672

Equation
Trihomomethionine + 2 [Reduced NADPH---hemoprotein reductase] + 2 Oxygen <=> 6-Methylthiohexanaldoxime + 2 [Oxidized NADPH---hemoprotein reductase] + CO2 + 3 H2O

Compounds
* H2O (C00001, H2O)
* Oxygen (C00007, O2)
* CO2 (C00011, CO2)
* [Reduced NADPH---hemoprotein reductase] (C03024)
* [Oxidized NADPH---hemoprotein reductase] (C03161)
* Trihomomethionine (C17221, C8H17NO2S)
* 6-Methylthiohexanaldoxime (C17246, C7H15NOS)

Substrate-product pairs
* Trihomomethionine / 6-Methylthiohexanaldoxime (RC02295)

Pathways
* Glucosinolate biosynthesis (map00966)
* 2-Oxocarboxylic acid metabolism (map01210)

Enzymes
* homomethionine N-monooxygenase (EC 1.14.14.42)

Orthologs
* homomethionine N-monooxygenase (CYP79F1, K12154): Arabidopsis CYP79F1

Comment
* multi-step reaction (similar to R10671, R00730+R04460+R07190)

Cross-references
* RHEA: 32726
